Target: SGO2
Organism: Homo sapiens
Identifier: Q562F6
Protein name: Shugoshin 2

Regulation collected from pathway and interaction resources:
- ATM (Serine-protein kinase ATM) acts on SGO2 [SPIKE; PMID 17525332]
- ATR (Serine/threonine-protein kinase ATR) acts on SGO2 [SPIKE; PMID 18077418]
- E2F4 (Transcription factor E2F4) regulates transcription of SGO2 [HTRIdb, PAZAR, ReMap, DoRothEA confidence B; PMID 17531812]
- Binding partners, no direction known: MAD2L1 [HINT, IntAct, Lit-BM-17; PMID 21666598, 33961781]; PPP2CA [HINT, HPRD, SPIKE; PMID 16541025, 33961781, 17145710]; PPP2R1A [HINT, HPRD; PMID 26496610, 33961781, 16541025]; PPP2R1B [HPRD, SPIKE; PMID 16541025, 17145710]; PPP2R5A [HINT, IntAct, SPIKE; PMID 16541025, 33961781, 17145710]; PPP2R5D [HINT, SPIKE; PMID 16541025, 21666598, 17145710]; SET [HINT, HuRI, SPIKE; PMID 16541025, 33961781, 17145710]

Intercellular roles and location: intracellular